Automatic matches of the figure's words to Homo sapiens gene names (unchecked): SIRT1, TNF, PPARA

Caption: Suggested model for RF effects and interactions in various mouse tissues. (A) In the liver, RF is believed to lead to an increase in both NAD+ and AMP levels that could explain the observed AMPK activity up-regulation and increased Sirt1 mRNA leading to presumed increased activity levels. AMPK phosphorylates PGC-1α and the observed increase in its mRNA levels alongside those of Sirt1, assuming a parallel increase at the protein level, may lead to the arrest of glycolysis and fat storage and increase in gluconeogenesis and fatty acid oxidation. SIRT1 also inhibits NF-κB activity, as observed, which leads to down-regulation of pro-inflammatory cytokines (IL-6 and TNF-α). Combined with the observed up-regulation of the anti-inflammatory cytokine Il-10 mRNA, assuming similar effect at the protein level, this yields reduced inflammation. (B) In the jejunum, RF increases Pparα mRNA levels, which leads to fatty acid oxidation, assuming a parallel increase at the protein level. PPAR-α is also known to inhibit NF-κB. Pro-inflammatory cytokines (IL-1, IL-6 and TNF-α) are down-regulated and together with an increase of the anti-inflammatory cytokine IL-10 ultimately lead to reduced inflammation. This suggests a novel pathway by which RF can influence the inflammatory processes in the gut. (C) In WAT, inflammatory processes are inhibited in fat tissue as well. In addition, RF decreases Pparγ mRNA and assuming a parallel decrease at the protein level, this could result in reduced fat storage.
Paper: Long-term restricted feeding alters circadian expression and reduces the level of inflammatory and disease markers. Hadas Sherman, et al. J Cell Mol Med. 2011 Dec;15(12):2745-2759. PMC4373423, F10
Pathway figure: Suggested model for RF effects and interactions in various mouse tissues
